Reaction: Ceramide 1 Sphinganinen C240 + O2 + NADPH = Ceramide 2 Phytosphingosinen C240 + NADP(+) + H2O
Not balanced or not checked.
Compounds:
- Ceramide 1 Sphinganinen C240 (MNXM2986; biggM:cer1_24)
- O2 (MNXM735438; chebi:15379), O2, charge 0, SMILES O=O
- NADPH (MNXM738702; chebi:57783), C21H26N7O17P3, charge -4, SMILES NC(=O)C1=CN([C@@H]2O[C@H](COP(=O)([O-])OP(=O)([O-])OC[C@H]3O[C@@H](N4C=NC5=C4N=CN=C5N)[C@H](OP(=O)([O-])[O-])[C@@H]3O)[C@@H](O)[C@H]2O)C=CC1
- Ceramide 2 Phytosphingosinen C240 (MNXM2988; biggM:cer2_24)
- NADP(+) (MNXM5; chebi:58349), C21H25N7O17P3, charge -3, SMILES NC(=O)C1=CC=C[N+]([C@@H]2O[C@H](COP(=O)([O-])OP(=O)([O-])OC[C@H]3O[C@@H](N4C=NC5=C4N=CN=C5N)[C@H](OP(=O)([O-])[O-])[C@@H]3O)[C@@H](O)[C@H]2O)=C1
- H2O (WATER; mnx:WATER), H2O, charge 0, SMILES [H]O[H]

The same reaction in each source database:
- BiGG: H2O H2O + Nicotinamide adenine dinucleotide phosphate + Ceramide 2  Phytosphingosinen C240  C42H85NO4 = H+ + Nicotinamide adenine dinucleotide phosphate - reduced + O2 O2 + Ceramide 1  Sphinganinen C240  C42H85NO3

Names: Ceramide 1 hydroxylase 24C

Source identifiers: BiGG CERH124
MetaNetX MNXR96638
